glucose/mannose transport system permease protein
KEGG ortholog K17316
Symbol: gtsB, glcF

Pathways
  ABC transporters (map02010)

Functional classification
  KEGG Orthology (KO) > Brite Hierarchies > Protein families: signaling and cellular processes > Transporters
  Transporters > ABC transporters, prokaryotic type > Saccharide, polyol, and lipid transporters > Glucose/mannose transporter

Genes in model organisms
  Pseudomonas aeruginosa PAO1: PA3189

Cross-references
  COG: COG1175
  TC: 3.A.1.1.24 3.A.1.1.30

References
  Chevance FF et al. Mlc of Thermus thermophilus: a glucose-specific regulator for a glucose/mannose ABC transporter in the absence of the phosphotransferase system. J Bacteriol 188:6561-71 (2006) doi:10.1128/JB.00715-06
  del Castillo T et al. A set of activators and repressors control peripheral glucose pathways in Pseudomonas putida to yield a common central intermediate. J Bacteriol 190:2331-9 (2008) doi:10.1128/JB.01726-07
